Organism: Sodalis glossinidius (strain morsitans)

Sub-pathway: putrescine from agmatine
Step 1 of 1: Agmatinase, gene speB (SG2017), UniProt Q2NRD3, EC 3.5.3.11
  agmatine + H2O = urea + putrescine [RHEA:13929]
  Cofactors: Mn(2+)
  Evidence for the pathway: by sequence model

Pathway: putrescine biosynthesis via agmatine pathway (amine and polyamine biosynthesis) in Sodalis glossinidius (strain morsitans).
